ModelSEED biochemistry: compounds

C37-phthioceranyl-PKS2 (cpd36150): formula C51H98N3O9PR2S, charge 0; SMILES *[NH2+][C@@H](COP(=O)([O-])OCC(C)(C)[C@@H](O)C(=O)NCCC(=O)NCCSC(=O)[C@@H](C)C[C@@H](C)C[C@@H](C)C[C@@H](C)C[C@@H](C)C[C@@H](C)C[C@@H](C)CCCCCCCCCCCCCCCC)C(*)=O; synonyms O-(S-C37-phthioceranylpantetheine-4'-phosphoryl)-L-serine residue; a C37-phthioceranyl-[(hydroxy)phthioceranic acid synthase]; MetaCyc C37-phthioceranyl-PKS2; ChEBI 142473; reaction: 14 NADPH + 21 H+ + 7 D-methylmalonyl-CoA + Palmitoyl-ACP <=> 7 H2O + 14 NADP + 7 CoA + 7 CO2 + C37-phthioceranyl-PKS2 (rxn45922)
N-Ac-L-methionyl-L-valyl-Protein (cpd36151): formula C12H21N2O3RS, charge 0; SMILES *C(=O)[C@@H](NC(=O)[C@H](CCSC)NC(C)=O)C(C)C; synonyms Ac-Met-Val; N-acetylmethionylvalyl residue; N-terminal N(alpha)-acetyl-L-methionyl-L-valine residue; a [protein]-N-terminal-Nalpha-acetyl-L-methionyl-L-valine; an N-terminal Nalpha-acetyl-L-methionyl-L-valyl-[protein]; MetaCyc N-Ac-L-methionyl-L-valyl-Protein; ChEBI 133402
Dipeptides-With-C-Terminal-Lys (cpd36160): formula C8H17N3O3R, charge 1; SMILES *[C@H]([NH3+])C(=O)N[C@@H](CCCC[NH3+])C(=O)[O-]; synonyms a dipeptide with a C-terminal L-lysine; MetaCyc Dipeptides-With-C-Terminal-Lys; reaction: H2O + Dipeptides-With-C-Terminal-Lys <=> L-Lysine + Amino-Acids-20 (rxn47319)
sialyl-28-sialyl-glycoside (cpd36162): formula C22H33N2O17R, charge -2; SMILES *O[C@]1(C(=O)[O-])C[C@H](O)[C@@H](NC(C)=O)[C@H]([C@H](O)[C@@H](CO)O[C@]2(C(=O)[O-])C[C@H](O)[C@@H](NC(C)=O)[C@H]([C@H](O)[C@H](O)CO)O2)O1; synonyms an alpha-N-acetylneuraminate-(2->8)-alpha-N-acetylneuraminate-glycoside; MetaCyc sialyl-28-sialyl-glycoside; reaction: H2O + sialyl-28-sialyl-glycoside <=> Neu5Ac + N-ACETYLNEURAMINATE-GLYCOSIDES (rxn42863)
CHONDROITIN (cpd36165): formula C48H73N3O38R3, charge -1; SMILES *[NH2+][C@@H](CO[C@@H]1OC[C@@H](O[C@@H]2O[C@H](CO)[C@H](O)[C@H](O[C@@H]3O[C@H](CO)[C@H](O)[C@H](O[C@@H]4O[C@H](C(=O)[O-])[C@@H](O[C@@H]5O[C@H](CO)[C@H](O)[C@H](O[C@@H]6O[C@H](C(=O)[O-])[C@@H](O[C@@H]7O[C@H](CO)[C@H](O)[C@H](O*)[C@H]7NC(C)=O)[C@H](O)[C@H]6O)[C@H]5NC(C)=O)[C@H](O)[C@H]4O)[C@H]3O)[C@H]2O)[C@H](O)[C@H]1O)C(*)=O; MetaCyc CHONDROITIN; reaction: GalNAc-GlcA-GalNAc-GlcA-Gal-Gal-Xyl-Pr <=> CHONDROITIN (rxn43090)
Protein-N5-methyl-arginine (cpd36169): formula C7H16N4OR2, charge 2; SMILES *[NH2+][C@@H](CCCN(C)C(N)=[NH2+])C(*)=O; synonyms N(5)-methyl-arginine residue; [protein]-N5-methyl-L-arginine; [protein]-Ndelta-methyl-L-arginine; MetaCyc Protein-N5-methyl-arginine; ChEBI 88222; reaction: S-Adenosyl-L-methionine + Protein-L-Arginines <=> S-Adenosyl-homocysteine + H+ + Protein-N5-methyl-arginine (rxn41364)
8-Methyldemethylmenaquinones (cpd36170): formula C16H15O2R, charge 0; SMILES *CC(=C)C=Cc1cc(O)c2c(C)cccc2c1O; MetaCyc 8-Methyldemethylmenaquinones; reaction: 2 S-Adenosyl-L-methionine + Demethylmenaquinones + Reduced-flavodoxins <=> S-Adenosyl-homocysteine + L-Methionine + 5'-Deoxyadenosine + Oxidized-flavodoxins + 8-Methyldemethylmenaquinones (rxn45192)
CPD-18567 (cpd36172): formula C131H237O16R5, charge 0; SMILES *CCCCCCCCCCCCCCCCC[C@H](C)C[C@H](C)/C=C(\C)C(=O)OC[C@H]1O[C@H](O[C@H]2O[C@H](CO)[C@@H](OC(=O)/C(C)=C/[C@@H](C)C[C@@H](C)CCCCCCCCCCCCCCCCC*)[C@H](O)[C@H]2OC(=O)/C(C)=C/[C@@H](C)C[C@@H](C)CCCCCCCCCCCCCCCCC*)[C@H](OC(=O)CCCCCCCCCCCCCC*)[C@@H](OC(=O)/C(C)=C/[C@@H](C)C[C@@H](C)CCCCCCCCCCCCCCCCC*)[C@@H]1O; synonyms a 2-(long-chain fatty acyl)-2',3,4',6-tetramycolipenoyl-trehalose; MetaCyc CPD-18567; reaction: 4 CPD-18565 <=> CPD-18567 + 3 CPD-18702 (rxn40574)
VL-Diunsaturated-3-Oxo-Acyl-ACPs (cpd36173): formula C17H27N3O10PR3S, charge 0; SMILES *[NH2+][C@@H](COP(=O)([O-])OCC(C)(C)[C@@H](O)C(=O)NCCC(=O)NCCSC(=O)CC(*)=O)C(*)=O; synonyms 3-oxo-ultra-long-chain mono-unsaturated fatty acyl-pantetheine-4'-phosphoryl-L-serine(1-) residue; 3-oxoacylpantetheine-4-phosphorylserine(1-) residue; O-(S-3-oxo-(medium-chain acyl)pantetheine-4'-phosphoryl)-L-serine residue; O-(S-3-oxoacylpantetheine-4'-phosphoryl)-L-serine residue; O-(S-3-oxoacylpantetheine-4'-phosphoryl)serine(1-) residue; a 3-oxo-ultra-long-chain di-unsaturated fatty acyl-pantetheine-4'-phosphoryl-L-serine residue; a 3-oxo-ultra-long-chain mono-unsaturated fatty acyl-pantetheine-4'-phosphoryl-L-serine residue; a very-long-chain di-unsaturated 3-oxo-fatty-acyl-[acp]; MetaCyc VL-Diunsaturated-3-Oxo-Acyl-ACPs; ChEBI 141052, 156400, 156402; reaction: H+ + Malonyl-acyl-carrierprotein- + Acyl-[acyl-carrier protein] <=> CO2 + ACP + VL-Diunsaturated-3-Oxo-Acyl-ACPs (rxn43239)
MAPKK-Ser-or-Thr-phosphate (cpd36178): formula C3H4NO5PR3, charge -1; SMILES *[NH2+][C@H](C(*)=O)C(*)OP(=O)([O-])[O-]; synonyms a [MAP kinase kinase] (L-serine/L-threonine) phosphate; a [MAPKK] (L-serine/L-threonine) phosphate; a [mitogen-activated protein kinase kinase] (L-serine/L-threonine) phosphate; MetaCyc MAPKK-Ser-or-Thr-phosphate; reaction: ATP + MAPKK-L-serine-or-L-threonine <=> ADP + H+ + MAPKK-Ser-or-Thr-phosphate (rxn41858)
2S-3R-Flavan-3-ols (cpd36179): formula C15H5O2R9, charge 0; SMILES *c1c(*)c(*)c([C@@H]2Oc3c(*)c(*)c(*)c(*)c3C[C@H]2O)c(*)c1*; synonyms a (2S,3R)-flavan-3-ol; MetaCyc 2S-3R-Flavan-3-ols; reaction: 2 NADP + 2S-3R-Flavan-3-ols <=> 2 NADPH + 2 H+ + 3-OH-Anthocyanidins (rxn41520)
Peptidoglycan-dimer (cpd36184): formula C133H214N16O45P2R2, charge -4; SMILES *C([NH3+])CCC[C@H](NC(=O)CC[C@@H](NC(=O)[C@H](C)NC(=O)[C@@H](C)O[C@@H]1[C@@H](NC(C)=O)[C@@H](OP(=O)([O-])OP(=O)([O-])OC/C=C(/C)CC/C=C(/C)CC/C=C(/C)CC/C=C(/C)CC/C=C(/C)CC/C=C(/C)CC/C=C(/C)CC/C=C(/C)CC/C=C(\C)CC/C=C(\C)CCC=C(C)C)O[C@H](CO)[C@H]1O[C@@H]1O[C@H](CO)[C@@H](O[C@@H]2O[C@H](CO)[C@@H](O[C@@H]3O[C@H](CO)[C@@H](O)[C@H](O)[C@H]3NC(C)=O)[C@H](O[C@H](C)C(=O)N[C@@H](C)C(=O)N[C@H](CCC(=O)N[C@@H](CCCC(*)[NH3+])C(=O)N[C@H](C)C(=O)N[C@H](C)C(=O)[O-])C(=O)[O-])[C@H]2NC(C)=O)[C@H](O)[C@H]1NC(C)=O)C(=O)[O-])C(=O)N[C@H](C)C(=O)N[C@H](C)C(=O)[O-]; synonyms a N-acetylglucosamine--N-acetylmuramoyl-(pentapeptide) dimer pyrophosphoryl-undecaprenol; a GlcNAc-(1->4)-MurNAc-pentapeptide dimer diphosphoundecaprenol; a nascent peptidoglycan dimer (generic); MetaCyc Nascent-peptidoglycan-dimer, Peptidoglycan-dimer; reaction: Peptidoglycan-dimer <=> NAcMur-Peptide-NAcGlc-Undecaprenols + GlcNAc-1-6-anhydro-MurNAc-pentapeptide (rxn44313)
Gentamicin-2-prime-prime-phosphate (cpd36186): formula C17H27N2O9PR6, charge 0; SMILES *C[C@H]1O[C@H](O[C@H]2[C@H](O)[C@@H](O[C@H]3OC[C@@H](*)[C@H](*)[C@H]3OP(=O)([O-])[O-])[C@H]([NH3+])C[C@@H]2[NH3+])[C@H](*)[C@@H](*)[C@@H]1*; synonyms a gentamicin 2''-phosphate; a gentamycin 2''-phosphate; MetaCyc Gentamicin-2-prime-prime-phosphate; ChEBI 90219; reaction: GTP + Gentamycins <=> GDP + H+ + Gentamicin-2-prime-prime-phosphate (rxn44137)
Ganglioside-6-LM1 (cpd36187): formula C56H95N3O31R, charge -1; SMILES *C(=O)N[C@@H](CO[C@@H]1O[C@H](CO)[C@@H](O[C@@H]2O[C@H](CO)[C@H](O)[C@H](O[C@@H]3O[C@H](CO)[C@@H](O[C@@H]4O[C@H](CO[C@]5(C(=O)[O-])C[C@H](O)[C@@H](NC(C)=O)[C@H]([C@H](O)[C@H](O)CO)O5)[C@H](O)[C@H](O)[C@H]4O)[C@H](O)[C@H]3NC(C)=O)[C@H]2O)[C@H](O)[C@H]1O)[C@H](O)/C=C/CCCCCCCCCCCCC; synonyms a ganglioside 6'-LM1; MetaCyc Ganglioside-6-LM1; reaction: CMP-N-acetylneuraminate + D-Galactosyl-1,4-N-acetyl-beta-D-glucosaminyl-1,3-beta-D-galactosyl- 1,4-beta-D-glucosylceramide <=> CMP + H+ + Ganglioside-6-LM1 (rxn44253)
Aminopeptidase-Substrates (cpd36195): formula C4H6N2O3R3, charge 1; SMILES *OC(=O)[C@H](*)NC(=O)[C@H](*)[NH3+]; synonyms an aminopeptidase substrate; MetaCyc Aminopeptidase-Substrates; reaction: H2O + Aminopeptidase-Substrates <=> H+ + Amino-Acids-20 + Peptides-holder (rxn45900)
7-methyl-3-oxooctanoyl-ACP (cpd36197): formula C23H40N3O10PR2S, charge 0; SMILES *[NH2+][C@@H](COP(=O)([O-])OCC(C)(C)[C@@H](O)C(=O)NCCC(=O)NCCSC(=O)CC(=O)CCCC(C)C)C(*)=O; synonyms a 7-methyl-3-oxooctanoyl-[acp]; MetaCyc 7-methyl-3-oxooctanoyl-ACP; reaction: Glycerone-phosphate + 7-methyl-3-oxooctanoyl-ACP <=> ACP + 2-oxo-3-(phosphooxy)propyl 7-methyl-3-oxooctanoate (rxn43711)
Plant-Arabinogalactans-II (cpd36198): formula C49H80O41R2, charge 0; SMILES *O[C@@H]1O[C@H](CO)[C@H](O)[C@H](O[C@@H]2O[C@H](CO[C@@H]3O[C@@H](CO)[C@H](O)[C@H]3O)[C@H](O)[C@H](O[C@@H]3O[C@H](CO)[C@H](O)[C@H](O[C@@H]4O[C@H](CO[C@@H]5O[C@@H](CO[C@@H]6O[C@@H](CO[C@@H]7O[C@@H](CO[C@@H]8O[C@@H](CO)[C@H](O)[C@H]8O)[C@H](O)[C@H]7O)[C@H](O)[C@H]6O)[C@H](O)[C@H]5O)[C@H](O)[C@H](O*)[C@H]4O)[C@H]3O)[C@H]2O)[C@H]1O; synonyms AGII; a type II plant arabinogalactan; arabino-3,6-galactan; type II AG; type II arabinogalactan; MetaCyc Plant-Arabinogalactans-II; reaction: Plant-Arabinogalactans-II <=> Galactose + D-Mannose + L-Fucose + L-Arabinofuranose + GLUCURONATE (rxn43385)
Peptides-with-Lys-Arg-bond (cpd36201): formula C16H31N8O4R4, charge 3; SMILES *[NH2+][C@@H](*)C(=O)N[C@@H](CCCC[NH3+])C(=O)N[C@@H](CCC[NH+]=C(N)N)C(=O)N[C@@H](*)C(*)=O; synonyms a peptide with an internal L-Lys-L-Arg motif; MetaCyc Peptides-with-Lys-Arg-bond; reaction: H2O + Peptides-with-Lys-Arg-bond <=> N-Terminal amino acid + Peptide-with-C-terminal-Lysine-Arginine (rxn44503)
Cis-D3-cis-D5-tetradeca-dienoyl-ACPs (cpd36202): formula C25H47N2O8PRS, charge -2; SMILES *[NH2+][C@@H](COP(=O)([O-])OCC(C)(C)[C@@H](O)C(=O)NCCC(=O)NCCSC(=O)C/C=C\C=C/CCCCCCCC)C(*)=O; synonyms a 3-cis-5-cis-tetradeca-3,5-dienoyl-[acp]; MetaCyc Cis-D3-cis-D5-tetradeca-dienoyl-ACPs; reaction: 3R-5Z-3-hydroxy-tetradec-5-enoyl-ACPs <=> H2O + Cis-D3-cis-D5-tetradeca-dienoyl-ACPs (rxn48370)
Malonamoyl-OxyC (cpd36203): formula C17H29N4O10PR2S, charge 0; SMILES *[NH2+][C@@H](COP(=O)([O-])OCC(C)(C)[C@@H](O)C(=O)NCCC(=O)NCCSC(=O)CC(N)=O)C(*)=O; synonyms O-(S-malonamoylpantetheine-4'-phosphoryl)serine residue; malonamoyl-[OxyC acyl-carrier protein]; MetaCyc Malonamoyl-OxyC; ChEBI 133415; reaction: 8 H+ + 8 Malonyl-CoA + Malonamoyl-OxyC <=> 8 CoA + 8 CO2 + Nonaketamide-OxyC (rxn41964)
Pombe-pyruvoyl-galactomannans (cpd36214): formula C45H71O38R2, charge -1; SMILES *OC[C@H]1O[C@H](OC[C@H]2O[C@H](OC[C@H]3O[C@H](OC[C@H]4O[C@H](OC[C@H]5O[C@H](O*)[C@@H](O)[C@@H](O)[C@@H]5O)[C@@H](O)[C@@H](O)[C@@H]4O)[C@@H](O[C@H]4O[C@H](CO)[C@H](O)[C@H](O[C@@H]5O[C@@H]6CO[C@@](C)(C(=O)[O-])O[C@@H]6[C@H](O)[C@H]5O)[C@H]4O)[C@@H](O)[C@@H]3O)[C@@H](O)[C@@H](O)[C@@H]2O)[C@@H](O)[C@@H](O)[C@@H]1O; synonyms a 4,6-CH3(COO-)C-beta-Gal-(1->3)-alpha-Gal-(1->2)-[alpha-(1->6)-oligomannan]; a pyruvoylated S. pombe N-linked galactomannan; MetaCyc Pombe-pyruvoyl-galactomannans; reaction: Phosphoenolpyruvate + Pombe-galactomannans <=> Phosphate + Pombe-pyruvoyl-galactomannans (rxn45497)
N-Acyl-Peptides (cpd36216): formula C5H4N2O3R4, charge 0; SMILES *C(=O)N[C@@H](*)C(=O)N[C@@H](*)C(*)=O; synonyms an N-acylated peptide; MetaCyc N-Acyl-Peptides; reaction: H2O + N-Acyl-Peptides <=> N-Terminal amino acid + N-Acylated-Amino-Acids (rxn40501)
Anthocyanidin-3-O-sophorosides (cpd36221): formula C27H22O12R9, charge 1; SMILES *c1c(*)c(*)c(-c2[o+]c3c(*)c(*)c(*)c(*)c3cc2O[C@@H]2O[C@H](CO)[C@@H](O)[C@H](O)[C@H]2O[C@@H]2O[C@H](CO)[C@@H](O)[C@H](O)[C@H]2O)c(*)c1*; synonyms an anthocyanidin 3-O-sophoroside; an anthocyanidin 3-O-[beta-D-glucosyl-(1->2)]-beta-D-glucoside; MetaCyc Anthocyanidin-3-O-sophorosides; reaction: UDP-glucose + Anthocyanidin-3-O-beta-D-glucosides <=> UDP + H+ + Anthocyanidin-3-O-sophorosides (rxn45086)
Carotenoid-chi-end-group (cpd36223): synonyms a carotenoid chi-end group; MetaCyc Carotenoid-chi-end-group; reaction: 2 Acceptor + Carotenoid-beta-end-group <=> 2 Donor-H2 + Carotenoid-chi-end-group (rxn47677)
N-Ac-L-methionyl-L-isoleucyl-Protein (cpd36224): formula C13H23N2O3RS, charge 0; SMILES *C(=O)[C@@H](NC(=O)[C@H](CCSC)NC(C)=O)[C@@H](C)CC; synonyms Ac-Met-Ile residue; N-terminal N(alpha)-acetyl-L-methionyl-L-isoleucine residue; a [protein]-N-terminal-Nalpha-acetyl-L-methionyl-L-isoleucine; an N-terminal Nalpha-acetyl-L-methionyl-L-isoleucyl-[protein]; MetaCyc N-Ac-L-methionyl-L-isoleucyl-Protein; ChEBI 133379